RANGAP1 (Ran GTPase activating protein 1)
Signalling relations curated in SPIKE. Organism: Homo sapiens.

Upstream: MYC activates (+) RANGAP1 by transcription regulation. MYC putative target genes [Zeller 2006, PMID 17093053]
Upstream: UBE2I activates (+) RANGAP1 by sumoylation [Reverter 2005, PMID 15931224]
Upstream: RANBP2 activates (+) the regulation of RANGAP1 by UBE2I by sumoylation, acting on RANGAP1 [Rytinki 2009, PMID 19526197]
Interacts with: RAN (IP) [PMID 16189514]; PELI2 (IP) [PMID 16713569]; UBE2I (IP) [PMID 16713569, 17036045, 17353931]; SUMO1 (IP) [PMID 16189514, 17000644, 17036045]; TRAF6 (Y2H) [PMID 17145710, 17353931]; SUMO2 (IP) [PMID 16189514]; GABARAPL2 (Y2H) [PMID 17145710, 17353931]; TMBIM4 (Y2H) [PMID 17145710, 17353931]; PRKAB1 (Y2H) [PMID 17145710, 17353931]; HLA-B (Y2H) [PMID 17145710, 17353931]; MED19 (Y2H) [PMID 17145710]; IPO8 (IP) [PMID 16713569]